Pathway figure: Comparison of anther transcriptomes in response to cold stress at the reproductive stage between susceptible and resistant Japonica rice varieties
Paper: Comparison of anther transcriptomes in response to cold stress at the reproductive stage between susceptible and resistant Japonica rice varieties. Zhenhua Guo, et al. BMC Plant Biol. 2022;22:500. PMC9597962, F5
Text mining of the figure suggests these Homo sapiens genes: BIN2, EBF2, EBF1

Caption: DEGs are involved in the plant hormone signal transduction pathway. The original figure of plant hormone signal transduction pathway was cited from the Kanehisa laboratories []. The heatmaps of DEGs represent the genes involved in the specific categories of the pathway. Gene IDs or gene symbols of the DEGs are listed on the heatmaps. The 11_0, 11_2, and 11_4 represent FPKM values in LJ11 under 0, 2, and 4 days of CST, respectively. The 25_0, 25_2, and 25_4 represent the FPKM values in LJ25 under 0, 2, and 4 days of CST, respectively
